L-arginine degradation via ADI pathway in Mesorhizobium japonicum (strain LMG 29417 / CECT 9101 / MAFF 303099) (Mesorhizobium loti (strain MAFF 303099))

Class: Amino-acid degradation

Sub-pathway: carbamoyl phosphate from L-arginine
Step 1 of 2: Arginine deiminase, gene arcA (mll6733), UniProt Q988I1, EC 3.5.3.6
  L-arginine + H2O = L-citrulline + NH4(+) [RHEA:19597]
  Location: Cytoplasm
  Evidence for the pathway: by sequence model
